RHEA:47924: 2-dehydro-3,6-dideoxy-6-sulfogluconate aldolase

Enzyme classification: EC 4.1.2.58, 2-dehydro-3,6-dideoxy-6-sulfogluconate aldolase
Equation: 2-dehydro-3,6-dideoxy-6-sulfo-D-gluconate = (2S)-3-sulfolactaldehyde + pyruvate
Left side:
- 2-dehydro-3,6-dideoxy-6-sulfo-D-gluconate [2-dehydro-3,6-dideoxy-6-sulfo-D-gluconate(2−)]: CHEBI:88094; formula C6H8O8S, charge -2; SMILES O=C([O-])C(=O)C[C@H](O)[C@H](O)CS(=O)(=O)[O-]
Right side:
- (2S)-3-sulfolactaldehyde [L-3-sulfolactaldehyde(1−)]: CHEBI:90109; formula C3H5O5S, charge -1; SMILES O=C[C@H](O)CS(=O)(=O)[O-]
- pyruvate: CHEBI:15361; formula C3H3O3, charge -1; SMILES CC(=O)C(=O)[O-]
Reaction SMILES (left to right): O=C([O-])C(=O)C[C@H](O)[C@H](O)CS(=O)(=O)[O-]>>[H]C(=O)[C@H](O)CS(=O)(=O)[O-].CC(=O)C(=O)[O-]
Status: approved, chemically balanced.
Cross-references: MetaCyc RXN-17098

Enzymes curated in Swiss-Prot (1 proteins, 1 organisms):
- Pseudomonas putida (Arthrobacter siderocapsulatus): PpSQ1_00455, 2-dehydro-3,6-dideoxy-6-sulfogluconate aldolase (P0DOV8; experimental; PMID:26195800)

Literature: PMID:26195800
